EC 2.7.1.105: 6-phosphofructo-2-kinase (BRENDA) (part 4 of 11)
Reaction: ATP + beta-D-fructose 6-phosphate = ADP + beta-D-fructose 2,6-bisphosphate

Inhibitors (-) (continued):
- 5-(4-acetyl-5-methyl-1H-1,2,3-triazol-1-yl)-4-bromo-2-(4-iodobenzyl)pyridazin-3(2H)-one; Homo sapiens [Brooke 2014]
- 5-(4-acetyl-5-methyl-1H-1,2,3-triazol-1-yl)-4-bromo-2-(pyrimidin-5-yl)pyridazin-3(2H)-one; Homo sapiens [Brooke 2014]
- 5-(4-acetyl-5-methyl-1H-1,2,3-triazol-1-yl)-4-bromo-2-phenethylpyridazin-3(2H)-one; Homo sapiens [Brooke 2014]
- 5-(4-acetyl-5-methyl-1H-1,2,3-triazol-1-yl)-4-bromo-2-phenylpyridazin-3(2H)-one; Homo sapiens [Brooke 2014]
- 5-(4-acetyl-5-methyl-1H-1,2,3-triazol-1-yl)-4-chloro-2-phenylpyridazin-3(2H)-one; Homo sapiens [Brooke 2014]
- 5-(4-acetyl-5-methyl-1H-1,2,3-triazol-1-yl)-4-ethoxy-2-phenylpyridazin-3(2H)-one; Homo sapiens [Brooke 2014]
- 5-(4-acetyl-5-methyl-1H-1,2,3-triazol-1-yl)-4-iodo-2-phenylpyridazin-3(2H)-one; Homo sapiens [Brooke 2014]
- 5-(4-acetyl-5-methyl-1H-1,2,3-triazol-1-yl)-4-isopropyl-2-phenylpyridazin-3(2H)-one; Homo sapiens [Brooke 2014]
- 5-(N-(8-methoxy-4-quinolyl)amino)pentyl nitrate; Homo sapiens [Yi 2019]
- 5-aminoimidazole-4-carboxamide-1-beta-D-ribofuranoside (AICAR, associated with phosphorylation of PFK-2 on Ser-32, phosphorylation increased of both wild-type and overexpressed PFK-2 protein in hepatocytes); Rattus norvegicus [Mukhtar 2008]
- 7,8-dihydroxy-3-(4-hydroxyphenyl)-4H-1-benzopyran-4-one; Homo sapiens [Yi 2019]
- 7,8-dihydroxy-3-(4-hydroxyphenyl)-4H-chromen-4-one; Homo sapiens [Brooke 2014]
- ADP; Sparus aurata, Arabidopsis thaliana [García de Frutos 1994, Villadsen 2001]
- ADP (kinetics); Rattus norvegicus [Kretschmer 1984, Kitajima 1984]
- ADP (product inhibition); Rattus norvegicus [Pilkis 1984]
- AMP (not); Rattus norvegicus, Saccharomyces cerevisiae, Arabidopsis thaliana [Pilkis 1984, Aragón 1987, Villadsen 2001]
- AMP (weak); Aspergillus niger [Harmsen 1992]
- ATP (at low concentrations of Mg2+ and fructose 6-phosphate); Saccharomyces cerevisiae [Bedri 1989]
- ATP (not); Arabidopsis thaliana [Villadsen 2001]
- AZ67 (potent and specific PFKFB3 inhibitor); Homo sapiens [Emini Veseli 2020]
- beta-D-fructose 2,6-bisphosphate; Rattus norvegicus [Laloux 1985]
- beta-D-fructose 2,6-bisphosphate (kinetics); Rattus norvegicus [Kitajima 1984]
- beta-D-fructose 2,6-bisphosphate (product inhibition); Rattus norvegicus [Pilkis 1984]
- beta-D-fructose 6-phosphate (modeling of beta-D-fructose 6-phosphate as inhibitor); Homo sapiens [Manes 2005]
- citrate; Saccharomyces cerevisiae, Rattus norvegicus, Columba sp., Gallus gallus, Bos taurus, Spinacia oleracea, Mytilus galloprovincialis, Sparus aurata [Francois 1988, Loiseau 1987, Van Schaftingen 1986, Sakurai 1996, Van Schaftingen 1981a, Laloux 1985, Van Schaftingen 1981b, Rider 1987a, Vásquez-Illanes 1992, Vásquez-Illanes 1991, Rider 1987b, Garcia de Frutos 1995, Bertrand 1999]
- citrate (60% inhibition at 1 mM); Trypanosoma brucei [Chevalier 2005]
- citrate (at physiological concentrations); Bos taurus [Ventura 1992]
- citrate (heart enzyme is more sensitive than liver enzyme); Bos taurus, Rattus norvegicus [Rider 1985]
- citrate (not); Rattus norvegicus, Saccharomyces cerevisiae [Pilkis 1984, Aragón 1987]
- citrate (phosphorylation enhances sensitivity); Sparus aurata [García de Frutos 1994]
- citrate (skeletal muscle enzyme is more sensitive than liver enzyme); Columba sp., Rattus norvegicus [Rider 1987a]
- citrate (strong); Pelophylax lessonae [Pyko 1993]
- citrate (weak); Aspergillus niger [Harmsen 1992]
- dibutyryl cAMP (slightly inhibits the complex formation between the enzyme and glucokinase); Rattus norvegicus [Cullen 2014]
- dihydroxyacetone phosphate; Arabidopsis thaliana, Spinacia oleracea [Villadsen 2001, Markham 2002]
- dihydroxyacetone phosphate (weak); Spinacia oleracea [Larondelle 1986]
- diphosphate; Rattus norvegicus, Spinacia oleracea [Kountz 1986, Larondelle 1986]
- diphosphate (not phosphate); Aspergillus niger, Saccharomyces cerevisiae, Arabidopsis thaliana, Spinacia oleracea [Harmsen 1992, Aragón 1987, Villadsen 2001, Markham 2002]
- ethyl 1-(6-oxo-1-phenyl-5-(2-oxa-6-azaspiro[3.3]heptan-6-yl)-1,6-dihydropyridazin-4-yl)-1H-1,2,3-triazole-4-carboxylate; Homo sapiens [Brooke 2014]
- ethyl 7-hydroxy-2-oxo-2H-1-benzopyran-3-carboxylate; Homo sapiens [Yi 2019]
- glucagon (phosphorylation of PFK2 on Ser-32 in liver); Rattus norvegicus [Mukhtar 2008]
- glucagon (the native and the recombinant wild-type and mutant enzymes are phosphorylated after incubation with glucagon inactivating the enzyme); Rattus norvegicus [Payne 2005]
- glycerate 2-phosphate; Spinacia oleracea, Arabidopsis thaliana [Larondelle 1986, Villadsen 2001, Markham 2002]
- Glycerol 2-phosphate; Saccharomyces cerevisiae [Francois 1988]
- glycerol 3-phosphate (20% inhibition at 2mM); Trypanosoma brucei [Chevalier 2005]
- glycolate 2-phosphate; Spinacia oleracea [Larondelle 1986]
- guanidine (inactivation, unfolding); Rattus norvegicus [Watanabe 1996]
- m-periodate (strong, DTT protects or reverses); Rattus norvegicus [Kountz 1986]
- Mg2+ (MgATP); Gallus gallus [Li 1993]
- MgATP (inhibited by, structure determination reveals substrate inhibition due to sequential binding of two MgATP molecules per subunit, the first at the usual site occupied by the nucleotide in homologous enzymes and the second at the allosteric site, making a number of direct and Mg-mediated interactions with the first, two configurations observed for the second MgATP, one of which involves interactions with Tyr-23 from the adjacent subunit in the dimer and the other making an unusual non-Watson-Crick base pairing with the adenine in the substrate ATP); Escherichia coli [Cabrera 2008]
- MgATP2- (E190Q mutant presents alterations in the inhibition by MgATP2- and phosphate); Escherichia coli [Parducci 2006]
- MgATP2- (allosteric inhibition); Escherichia coli [Baez 2008]
- MgATP2- (allosteric inhibition, important regulation of in vivo carbohydrate metabolism under gluconeogenic conditions); Escherichia coli [Caniuguir 2005]
- MoO42-; Rattus norvegicus [Kountz 1986]
- N-(1-pyrenil)maleimide (complete loss of catalytic activity, but modified enzyme is able to bind beta-D-fructose 6-phosphate, the presence of MgATP2- completely protects the enzyme activity, the modified enzyme elutes as a monomer); Escherichia coli [Guixe 2000]
- N-bromoacetylethanolamine (repetitive administration affects inhibition of glycolysis and lipid metabolism, causing suppression of body weight gain); Mus musculus [Harada 1997]
- N-bromoacetylethanolamine (specific active site-directed inactivator of enzyme, in vitro and in vivo); Rattus norvegicus [Harada 1997]
- N-bromoacetylethanolamine phosphate; Homo sapiens [Yi 2019]
- o-phthalaldehyde (kinetics, DTT or substrates do not protect); Gallus gallus [Rider 1989]
- PFK-15 (i.e. 1-(4-pyridinyl)-3-(2-quinolinyl)-2-propen-1-one); Homo sapiens [Yi 2019]
- PFK-158 (potent and specific inhibitor); Homo sapiens [Yi 2019]
- phosphate (inhibits wild-type and mutant enzym E190Q. E190 contributs to the mechanism of phosphate inhibition in Pfk-2. E190Q mutant presents alterations in the inhibition by MgATP2- and phosphate); Escherichia coli [Parducci 2006]
- phosphoenolpyruvate; Saccharomyces cerevisiae, Rattus norvegicus, Bos taurus, Spinacia oleracea, Mytilus galloprovincialis, Arabidopsis thaliana, Sparus aurata, Trypanosoma brucei [Francois 1988, Loiseau 1987, Sakurai 1996, Van Schaftingen 1981a, Laloux 1985, Van Schaftingen 1981b, Rider 1987a, Vásquez-Illanes 1992, Bedri 1989, Vásquez-Illanes 1991, Larondelle 1986, Aragón 1987, Rider 1987b, Tominaga 1997, Villadsen 2001, Garcia de Frutos 1995, Markham 2002, Chevalier 2005]
- phosphoenolpyruvate (HBP1 and HBP2, the bifunctional enzyme is regulated via inhibition by phosphoenolpyruvate, uncompetitive against ATP, noncompetitive against beta-D-fructose 6-phosphate); Homo sapiens [Manes 2005]
- phosphoenolpyruvate (kinetics); Rattus norvegicus [Kretschmer 1984]
- phosphoenolpyruvate (mixed-type inhibitory effect, phosphorylation enhances sensitivity); Sparus aurata [García de Frutos 1994]
- phosphoenolpyruvate (not); Bos taurus [Ventura 1992]
- phosphoenolpyruvate (strong); Pelophylax lessonae [Pyko 1993]
- phosphoenolpyruvate (weak); Aspergillus niger [Harmsen 1992]
- protein kinase A (inactivation via a 7fold increase in Km for fructose 6-phosphate without alteration of Vmax); Trypanosoma brucei [Chevalier 2005]
- pyrene maleimide (incorporation of 2 mol per mol of enzyme subunit, modifiying Cys-238 and Cys-295, leads to rapid inactivation, MgATP2- protects Cys295, modification of Cys238 does not abolish activity); Escherichia coli [Baez 2003]
- SeO42-; Rattus norvegicus [Kountz 1986]
- sn-glycerol 3-phosphate; Rattus norvegicus, Spinacia oleracea, Arabidopsis thaliana [Pilkis 1984, Kountz 1985, Larondelle 1986, Villadsen 2001, Markham 2002]
- sn-glycerol 3-phosphate (75% decrease in activity of liver enzyme but not hepatoma cells); Rattus norvegicus [Loiseau 1987]
- sn-glycerol 3-phosphate (heart enzyme is less sensitive than liver); Bos taurus, Rattus norvegicus [Rider 1985, Rider 1987a]
- sn-glycerol 3-phosphate (heart enzyme is less sensitive than liver; liver enzyme); Rattus norvegicus [Rider 1987a]
- sn-glycerol 3-phosphate (i.e. alpha-glycerol phosphate); Bos taurus [Kountz 1985]
- sn-glycerol 3-phosphate (most potent inhibitor of phosphorylated liver enzyme, phosphorylation enhances sensitivity); Sparus aurata [García de Frutos 1994]
- sn-glycerol 3-phosphate (most potent inhibitor of phosphorylated liver enzyme, phosphorylation enhances sensitivity; skeletal muscle enzyme is not sensitive to inhibition); Sparus aurata [Garcia de Frutos 1995]
- sn-glycerol 3-phosphate (not); Pelophylax lessonae, Bos taurus [Pyko 1993, Ventura 1992]
- sn-glycerol 3-phosphate (stimulates phosphatase activity); Rattus norvegicus [Martín-Sanz 1992]
- SO42-; Rattus norvegicus [Kountz 1986]
- VO42-; Rattus norvegicus [Kountz 1986]
- WO42-; Rattus norvegicus [Kountz 1986]

Ki:
- comparison of Ki of wild type and mutant enzymes; Rattus norvegicus [Tominaga 1997]
- guanidine-inhibition of wild-type and mutant enzymes; Rattus norvegicus [Watanabe 1996]
- kinetic study; Rattus norvegicus [Kitajima 1984]
- modeling of inhibition of HBP1 and HBP2 by phosphoenolpyruvate and beta-D-fructose 6-phosphate, Km for phosphorylated wild-type enzyme and mutants with beta-D-fructose 6-phosphate and beta-D-fructose 2,6-bisphosphate; Homo sapiens [Manes 2005]
- 0.014 mM for phosphoenolpyruvate (pH 7.5, 30°C, testis); Rattus norvegicus [Tominaga 1997]
- 0.016 mM for glycerate 2-phosphate (L form, pH 7.8, 30°C); Spinacia oleracea [Larondelle 1986]
- 0.018 mM for phosphoenolpyruvate (L form, pH 7.8, 30°C); Spinacia oleracea [Larondelle 1986]
- 0.018 mM for sn-glycerol 3-phosphate (L form, pH 7.8, 30°C); Spinacia oleracea [Larondelle 1986]
- 0.02 mM for glycolate 2-phosphate (L form, pH 7.8, 30°C); Spinacia oleracea [Larondelle 1986]
- 0.025 mM for 3-(3-pyridinyl)-1-(4-pyridinyl)-2-propen-1-one (inhibition of recombinant PFKFB3 protein, no inhibition of purified PFK-1 activity); Homo sapiens [Clem 2008]
- 0.025 mM for citrate (hepatoma cells); Rattus norvegicus [Loiseau 1987]
- 0.026 mM for citrate (liver); Rattus norvegicus [Rider 1987b]
- 0.026 mM for diphosphate (L form, pH 7.8, 30°C); Spinacia oleracea [Larondelle 1986]
- 0.028 mM for o-phthalaldehyde (pH 7.4, room temperature); Gallus gallus [Rider 1989]
- 0.029 mM for glycerate 2-phosphate (pH 7.8, 25°C); Spinacia oleracea [Markham 2002]
- 0.035 mM for citrate; Rattus norvegicus [Loiseau 1987]
- 0.045 mM for phosphoenolpyruvate (pH 7.8, 25°C); Spinacia oleracea [Markham 2002]
- 0.08 mM for phosphoenolpyruvate (pH 7.5, 25°C, islet); Rattus norvegicus [Sakurai 1996]
- 0.08 mM for phosphoenolpyruvate (pH 7.5, 30°C, liver); Rattus norvegicus [Tominaga 1997]
- 0.083 mM for citrate (pH 7.1, 30°C, native enzyme); Columba sp. [Van Schaftingen 1986]
- 0.084 mM for citrate (pH 7.1, 30°C, phosphorylated enzyme); Columba sp. [Van Schaftingen 1986]
- 0.084 mM for Glycerate 3-phosphate (pH 7.8, 25°C); Spinacia oleracea [Markham 2002]
- 0.095 mM for 2,5-anhydro-D-mannitol 6-phosphate (pH 7.5, 30°C); Rattus norvegicus [Pilkis 1985]
- 0.1 mM for phosphoenolpyruvate (pH 7.5, 30°C, heart); Bos taurus [Tominaga 1997]
- 0.106 mM for diphosphate (pH 7.8, 25°C); Spinacia oleracea [Markham 2002]
- 0.12 mM for citrate (pH 7.4, 30°C); Sparus aurata [Garcia de Frutos 1995]
- 0.12 mM for phosphoenolpyruvate (hepatoma cells); Rattus norvegicus [Loiseau 1987]
- 0.13 mM for citrate (pH 7.1, 30°C, phosphorylated enzyme); Gallus gallus [Van Schaftingen 1986]
- 0.13 mM for phosphoenolpyruvate (pH 6.0, 25°C); Arabidopsis thaliana [Villadsen 2001]
- 0.14 mM for citrate (skeletal muscle); Rattus norvegicus [Rider 1987b]
- 0.14 mM for glycerate 2-phosphate (H form, pH 7.8, 30°C); Spinacia oleracea [Larondelle 1986]
- 0.15 mM for citrate (heart); Rattus norvegicus [Rider 1987b]
- 0.15 mM for phosphoenolpyruvate (H form, pH 7.8, 30°C); Spinacia oleracea [Larondelle 1986]
- 0.15 mM for sn-glycerol 3-phosphate (pH 7.1); Rattus norvegicus [Martín-Sanz 1992]
- 0.16 mM for ADP (pH 6.6, 25°C); Rattus norvegicus [Kretschmer 1984]
- 0.16 mM for diphosphate (H form, pH 7.8, 30°C); Spinacia oleracea [Larondelle 1986]
- 0.16 mM for sn-glycerol 3-phosphate (H form, pH 7.8, 30°C); Spinacia oleracea [Larondelle 1986]
- 0.17 mM for phosphoenolpyruvate (noncompetitive to ATP, pH 7.5, 30°C); Sparus aurata [García de Frutos 1994]
- 0.18 mM for glycolate 2-phosphate (H form, pH 7.8, 30°C); Spinacia oleracea [Larondelle 1986]
- 0.2 mM for citrate (liver); Rattus norvegicus [Loiseau 1987]
- 0.2 mM for phosphoenolpyruvate (liver); Rattus norvegicus [Loiseau 1987]
- 0.23 mM for phosphoenolpyruvate (pH 7.4, 30°C); Sparus aurata [Garcia de Frutos 1995]
- 0.25 mM for dihydroxyacetone phosphate (L form, pH 7.8, 30°C); Spinacia oleracea [Larondelle 1986]
- 0.35 mM for sn-glycerol 3-phosphate (pH 6.0, 25°C); Arabidopsis thaliana [Villadsen 2001]
- 0.45 mM for glycerate 2-phosphate (pH 6.0, 25°C); Arabidopsis thaliana [Villadsen 2001]
- 0.49 mM for citrate (pH 7.1, 30°C, native enzyme); Gallus gallus [Van Schaftingen 1986]
- 0.53 mM for phosphoenolpyruvate (noncompetitive to fructose 6-phosphate, pH 7.5, 30°C); Sparus aurata [García de Frutos 1994]
- 0.55 mM for citrate (pH 7.5, 30°C); Sparus aurata [García de Frutos 1994]
- 0.7 mM for phosphoenolpyruvate (30°C); Trypanosoma brucei [Chevalier 2005]
- 0.737 mM for dihydroxyacetone phosphate (pH 7.8, 25°C); Spinacia oleracea [Markham 2002]
- 1.35 mM for dihydroxyacetone phosphate (pH 6.0, 25°C); Arabidopsis thaliana [Villadsen 2001]
- 1.9 mM for dihydroxyacetone phosphate (H form, pH 7.8, 30°C); Spinacia oleracea [Larondelle 1986]
- 10.9 mM for beta-D-fructose 6-phosphate (pH 7.5, 30°C, recombinant His-tagged HBP1 mutant S302R); Homo sapiens [Manes 2005]
- 11.1 mM for beta-D-fructose 6-phosphate (pH 7.5, 30°C, recombinant HBP1 mutant H253A); Homo sapiens [Manes 2005]
- 11.8 mM for beta-D-fructose 6-phosphate (pH 7.5, 30°C, recombinant His-tagged wild-type HBP2); Homo sapiens [Manes 2005]
- 12.2 mM for beta-D-fructose 6-phosphate (pH 7.5, 30°C, recombinant His-tagged wild-type HBP1); Homo sapiens [Manes 2005]
- 12.7 mM for beta-D-fructose 6-phosphate (pH 7.5, 30°C, recombinant non-phosphorylated, His-tagged chimeric mutant enzyme); Homo sapiens [Manes 2005]
- 13 mM for beta-D-fructose 6-phosphate (pH 7.5, 30°C, recombinant HBP1 mutant T470); Homo sapiens [Manes 2005]
- 13.4 mM for beta-D-fructose 6-phosphate (pH 7.5, 30°C, recombinant phosphorylated, His-tagged chimeric mutant enzyme); Homo sapiens [Manes 2005]
- 15 mM for N-bromoacetylethanolamine (pH 7.5, 30°C, crude liver extracts); Mus musculus [Harada 1997]
- 2 mM for N-bromoacetylethanolamine (pH 7.5, 30°C, recombinant testis enzyme); Rattus norvegicus [Harada 1997]
- 2 mM for phosphoenolpyruvate (30°C); Saccharomyces cerevisiae [Francois 1988]
- 2.3 mM for phosphoenolpyruvate (pH 6.6, 25°C); Rattus norvegicus [Kretschmer 1984]
- 6 mM for citrate (30°C); Saccharomyces cerevisiae [Francois 1988]
- 8.07 mM for sn-glycerol 3-phosphate (pH 7.8, 25°C); Spinacia oleracea [Markham 2002]
- 8.5 mM for beta-D-fructose 6-phosphate (pH 7.5, 30°C, recombinant HBP1 mutant S460D/T470D); Homo sapiens [Manes 2005]
- 9.2 mM for beta-D-fructose 6-phosphate (pH 7.5, 30°C, recombinant HBP1 mutant S460D); Homo sapiens [Manes 2005]
- 9.5 mM for beta-D-fructose 6-phosphate (pH 7.5, 30°C, recombinant HBP1 mutant H253A/S460D); Homo sapiens [Manes 2005]
- 9.6 mM for beta-D-fructose 6-phosphate (pH 7.5, 30°C, recombinant His-tagged HBP1 deletion mutant); Homo sapiens [Manes 2005]
- 9.7 mM for beta-D-fructose 6-phosphate (pH 7.5, 30°C, recombinant HBP1 mutant S477D); Homo sapiens [Manes 2005]
- 9.9 mM for beta-D-fructose 6-phosphate (pH 7.5, 30°C, recombinant wild-type HBP1); Homo sapiens [Manes 2005]

IC50:
- 0.0026 mM for 5-(4-acetyl-5-methyl-1H-1,2,3-triazol-1-yl)-4-bromo-2-phenethylpyridazin-3(2H)-one (pH 7.5, 30°C, recombinant GST-tagged enzyme); Homo sapiens [Brooke 2014]
- 0.0034 mM for 5-(4-acetyl-5-methyl-1H-1,2,3-triazol-1-yl)-2-benzyl-4-bromopyridazin-3(2H)-one (pH 7.5, 30°C, recombinant GST-tagged enzyme); Homo sapiens [Brooke 2014]
- 0.007 mM for 5-(4-acetyl-5-methyl-1H-1,2,3-triazol-1-yl)-4-bromo-2-(4-chlorophenyl)pyridazin-3(2H)-one (pH 7.5, 30°C, recombinant GST-tagged enzyme); Homo sapiens [Brooke 2014]
- 0.0074 mM for 5-(4-acetyl-5-methyl-1H-1,2,3-triazol-1-yl)-4-bromo-2-phenylpyridazin-3(2H)-one (pH 7.5, 30°C, recombinant GST-tagged enzyme); Homo sapiens [Brooke 2014]
- 0.0084 mM for 4-(4-(4-acetyl-5-methyl-1H-1,2,3-triazol-1-yl)-5-bromo-6-oxopyridazin-1(6H)-yl)benzonitrile (pH 7.5, 30°C, recombinant GST-tagged enzyme); Homo sapiens [Brooke 2014]
- 0.0087 mM for 5-(4-acetyl-5-methyl-1H-1,2,3-triazol-1-yl)-4-bromo-2-(4-iodobenzyl)pyridazin-3(2H)-one (pH 7.5, 30°C, recombinant GST-tagged enzyme); Homo sapiens [Brooke 2014]
- 0.0091 mM for 5-(4-acetyl-5-methyl-1H-1,2,3-triazol-1-yl)-4-bromo-2-(4-(trifluoromethoxy)phenyl)-pyridazin-3(2H)-one (pH 7.5, 30°C, recombinant GST-tagged enzyme); Homo sapiens [Brooke 2014]
- 0.0096 mM for 5-(4-acetyl-5-methyl-1H-1,2,3-triazol-1-yl)-4-bromo-2-(pyrimidin-5-yl)pyridazin-3(2H)-one (pH 7.5, 30°C, recombinant GST-tagged enzyme); Homo sapiens [Brooke 2014]
- 0.011 mM for 5-(4-acetyl-5-methyl-1H-1,2,3-triazol-1-yl)-4-bromo-2-(3-phenylpropyl)pyridazin-3(2H)-one (pH 7.5, 30°C, recombinant GST-tagged enzyme); Homo sapiens [Brooke 2014]
- 0.013 mM for 5-(4-acetyl-5-methyl-1H-1,2,3-triazol-1-yl)-4-iodo-2-phenylpyridazin-3(2H)-one (pH 7.5, 30°C, recombinant GST-tagged enzyme); Homo sapiens [Brooke 2014]
- 0.026 mM for (2E)-3-(pyridin-3-yl)-1-(pyridin-4-yl)prop-2-en-1-one (pH 7.5, 30°C, recombinant GST-tagged enzyme); Homo sapiens [Brooke 2014]
- 0.026 mM for 5-(4-acetyl-5-methyl-1H-1,2,3-triazol-1-yl)-4-chloro-2-phenylpyridazin-3(2H)-one (pH 7.5, 30°C, recombinant GST-tagged enzyme); Homo sapiens [Brooke 2014]
- 0.027 mM for 2-hydroxy-4-[(naphthalen-1-ylsulfonyl)amino]benzoic acid (pH 7.5, 30°C, recombinant GST-tagged enzyme); Homo sapiens [Brooke 2014]
- 0.055 mM for ethyl 1-(6-oxo-1-phenyl-5-(2-oxa-6-azaspiro[3.3]heptan-6-yl)-1,6-dihydropyridazin-4-yl)-1H-1,2,3-triazole-4-carboxylate (pH 7.5, 30°C, recombinant GST-tagged enzyme); Homo sapiens [Brooke 2014]
- 0.5 mM for 2-(5-bromo-6-oxo-1-phenyl-1,6-dihydropyridazin-4-yl)-1,2,3,4-tetrahydroisoquinoline-5-carbonitrile (pH 7.5, 30°C, recombinant GST-tagged enzyme); Homo sapiens [Brooke 2014]
- 0.5 mM for 5-(4-acetyl-5-methyl-1H-1,2,3-triazol-1-yl)-4-bromo-2-(4-((2-(dimethylamino)ethyl)-amino)benzyl)pyridazin-3(2H)-one (pH 7.5, 30°C, recombinant GST-tagged enzyme); Homo sapiens [Brooke 2014]
- 0.5 mM for 5-(4-acetyl-5-methyl-1H-1,2,3-triazol-1-yl)-4-isopropyl-2-phenylpyridazin-3(2H)-one (pH 7.5, 30°C, recombinant GST-tagged enzyme); Homo sapiens [Brooke 2014]
- 1 mM for 2-((5-bromo-6-oxo-1-phenyl-1,6-dihydropyridazin-4-yl)amino)acetamide (above, pH 7.5, 30°C, recombinant GST-tagged enzyme); Homo sapiens [Brooke 2014]
- 1 mM for 3H-benzo[e]indol-2-yl(pyridin-4-yl)methanone (above, pH 7.5, 30°C, recombinant GST-tagged enzyme); Homo sapiens [Brooke 2014]
- 1 mM for 4-bromo-2-phenyl-5-(((tetrahydrofuran-2-yl)methyl)amino)pyridazin-3(2H)-one (above, pH 7.5, 30°C, recombinant GST-tagged enzyme); Homo sapiens [Brooke 2014]
- 1 mM for 4-bromo-2-phenyl-5-(2-oxa-6-azaspiro[3.3]heptan-6-yl)pyridazin-3(2H)-one (above, pH 7.5, 30°C, recombinant GST-tagged enzyme); Homo sapiens [Brooke 2014]
- 1 mM for 4-bromo-5-morpholino-2-phenylpyridazin-3(2H)-one (above, pH 7.5, 30°C, recombinant GST-tagged enzyme); Homo sapiens [Brooke 2014]
- 1 mM for 5-(4-acetyl-5-methyl-1H-1,2,3-triazol-1-yl)-4-ethoxy-2-phenylpyridazin-3(2H)-one (above, pH 7.5, 30°C, recombinant GST-tagged enzyme); Homo sapiens [Brooke 2014]
- 10 mM for 5-(4-acetyl-5-methyl-1H-1,2,3-triazol-1-yl)-2-benzylpyridazin-3(2H)-one (above, pH 7.5, 30°C, recombinant GST-tagged enzyme); Homo sapiens [Brooke 2014]

References:
[Francois 1988] Francois, J.; Van Schaftingen, E.; Hers, H.G. Characterization of phosphofructokinase 2 and of enzymes involved in the degradation of fructose 2,6-bisphosphate in yeast (1988), Eur. J. Biochem., 171, 599-608.
[Loiseau 1987] Loiseau, A.M.; Rider, M.H.; Hue, L. Purification and properties of 6-phosphofructo-2-kinase and fructose-2,6-bisphosphatase from rat hepatoma cells (1987), Biochem. Soc. Trans., 15, 384-385.
[Van Schaftingen 1986] Van Schaftingen, E.; Hers, H.G. Purification and properties of phosphofructokinase 2/fructose 2,6-bisphosphatase from chicken liver and from pigeon muscle (1986), Eur. J. Biochem., 159, 359-365.
[Sakurai 1996] Sakurai, T.; Johnson, J.H.; Uyeda, K. Islet fructose 6-phosphate, 2-kinase: fructose 2,6-bisphosphatase: isozymic form, expression, and characterization (1996), Biochem. Biophys. Res. Commun., 218, 159-163.
[Pyko 1993] Pyko, M.; Rider, M.H.; Hue, L.; Wegener, G. 6-Phosphofructo-2-kinase/fructose-2,6-bisphosphatase from frog skeletal muscle: purification, kinetics and immunological properties (1993), J. Comp. Physiol. B, 163, 89-98.
[Van Schaftingen 1981a] Van Schaftingen, E.; Hers, H.G. Phosphofructokinase 2: the enzyme that forms fructose 2,6-bisphosphate from fructose 6-phosphate and ATP (1981), Biochem. Biophys. Res. Commun., 101, 1078-1084.
[Kretschmer 1984] Kretschmer, M.; Hofmann, E. Inhibition of rat liver phosphofructokinase-2 by phosphoenolpyruvate and ADP (1984), Biochem. Biophys. Res. Commun., 124, 793-796.
[Pilkis 1984] Pilkis, S.J.; Regen, D.M.; Stewart, H.B.; Pilkis, J.; Pate, T.M.; El-Maghrabi, M.R. Evidence for two catalytic sites on 6-phosphofructo-2-kinase/fructose 2,6-bisphosphatase. Dynamics of substrate exchange and phosphoryl enzyme formation (1984), J. Biol. Chem., 259, 949-958.
[Kitajima 1984] Kitajima, S.; Sakakibara, R.; Uyeda, K. Kinetic studies of fructose 6-phosphate,2-kinase and fructose 2,6-bisphosphatase (1984), J. Biol. Chem., 259, 6896-6903.
[Laloux 1985] Laloux, M.; Van Schaftingen, E.; Francois, J.; Hers, H.G. Phosphate dependency of phosphofructokinase 2 (1985), Eur. J. Biochem., 148, 155-159.
[Kountz 1986] Kountz, P.D.; McCain, R.W.; El-Maghrabi, M.R.; Pilkis, S.J. Hepatic 6-phosphofructo-2-kinase/fructose-2,6-biphosphatase: phosphate dependence and effects of other oxyanions (1986), Arch. Biochem. Biophys., 251, 110-113.
[Martín-Sanz 1992] Martín-Sanz, P.; Cascales, M.; Boscá, L. Characterization of 6-phosphofructo-2-kinase from foetal-rat liver (1992), Biochem. J., 281, 457-463.
[Van Schaftingen 1981b] Van Schaftingen, E.; Davies, D.R.; Hers, H.G. Inactivation of phosphofructokinase 2 by cyclic AMP - dependent protein kinase (1981), Biochem. Biophys. Res. Commun., 103, 362-368.
[Pilkis 1985] Pilkis, S.J.; Pilkis, J.; El-Maghrabi, M.R.; Claus, T.H. The sugar phosphate specificity of rat hepatic 6-phosphofructo-2-kinase/fructose-2,6-bisphosphatase (1985), J. Biol. Chem., 260, 7551-7556.
[Rider 1985] Rider, M.H.; Foret, D.; Hue, L. Comparison of purified bovine heart and rat liver 6-phosphofructo-2-kinase. Evidence for distinct isoenzymes (1985), Biochem. J., 231, 193-196.
[Kountz 1985] Kountz, P.D.; El-Maghrabi, M.R.; Pilkis, S.J. Isolation and characterization of 6-phosphofructo-2-kinase/fructose-2,6-bisphosphatase from bovine liver (1985), Arch. Biochem. Biophys., 238, 531-543.
[Ventura 1992] Ventura, F.; Rosa, J.L.; Ambrosio, S.; Pilkis, S.J.; Bartrons, R. Bovine brain 6-phosphofructo-2-kinase/fructose-2,6-bisphosphatase. Evidence for a neural-specific isozyme (1992), J. Biol. Chem., 267, 17939-17943.
[Rider 1987a] Rider, M.H. Regulation of fructose-2,6-bisphosphate synthesis and breakdown in heart and skeletal muscle (1987), Biochem. Soc. Trans., 15, 988-991.
[Li 1993] Li, L.; Lange, A.J.; Pilkis, S.J. Isolation of a cDNA for chicken liver 6-phosphofructo-2-kinase/fructose-2,6-bisphosphatase [published erratum appears in Biochem Biophys Res Commun 1999 Jun 16;259(3):711] (1993), Biochem. Biophys. Res. Commun., 190, 397-405.
[Rider 1989] Rider, M.H.; Hue, L. Inactivation of liver 6-phosphofructo-2-kinase/fructose-2,6-bisphosphatase by o-phthalaldehyde (1989), Biochem. J., 262, 97-102.
[García de Frutos 1994] García de Frutos, P.; Baanante, I.V. 6-Phosphofructo 2-kinase/fructose 2,6-bisphosphatase in liver of the teleost Sparus aurata (1994), Arch. Biochem. Biophys., 308, 461-468.
[Vásquez-Illanes 1992] Vásquez-Illanes, M.D.; Barcia, R.I.; Ibarguren, I.; Villamarin, J.; Ramos-Martinez, J.I. Regulation of fructose-2,6-bisphosphate content in mantle tissue of the sea mussel Mytilus galloprovincialis. I. purification and properties of 6-phosphofructo-2-kinase (1992), Mar. Biol., 112, 277-281.
[Bedri 1989] Bedri, A.; Kretschmer, M.; Schellenberger, W.; Hofmann, E. Kinetics of 6-phosphofructo-2-kinase from Saccharomyces cerevisiae: inhibition of the enzyme by ATP (1989), Biomed. Biochim. Acta, 48, 403-411.
[Vásquez-Illanes 1991] Vásquez-Illanes, M.D.; Ramos-Martinez, J.I. Phosphorylation-activated 6-phosphofructo-2-kinase from mantle tissue of marine mussels (1991), FEBS Lett., 295, 176-178.
[Larondelle 1986] Larondelle, Y.; Mertens, E.; Van Schaftingen, E.; Hers, H.G. Purification and properties of spinach leaf phosphofructokinase 2/fructose 2,6-bisphosphatase [published erratum appears in Eur J Biochem 1987 Feb 2;162(3):699] (1986), Eur. J. Biochem., 161, 351-357.
[Harmsen 1992] Harmsen, H.J.M.; Kubicek-Pranz, E.M.; Röhr, M.; Visser, J.; Kubicek, C.P. Regulation of 6-phosphofructo-2-kinase from the citric-acid-accumulating fungus Aspergillus niger (1992), Appl. Microbiol. Biotechnol., 37, 784-788.
[Aragón 1987] Aragón, J.J.; Gómez, M.E.; Gancedo, C. Identification of two forms of 6-phosphofructo-2-kinase in yeast (1987), FEBS Lett., 226, 121-124.
[Rider 1987b] Rider, M.H.; Hue, L. Bifunctionality of muscle and heart 6-phosphofructo-2-kinase: skeletal muscle 6-phosphofructo-2-kinase catalyses fructose 2,6-bisphosphate hydrolysis whereas heart 6-phophofructo-2-kinase contains little fructose-2,6-bisphphophatase (1987), Biochem. Soc. Trans., 15, 379-380.
[Watanabe 1996] Watanabe, F.; Jameson, D.M.; Uyeda, K. Enzymic and fluorescence studies of four single-tryptophan mutants of rat testis fructose 6-phosphate, 2-kinase:fructose 2,6-bisphosphatase (1996), Protein Sci., 5, 904-913.
[Tominaga 1997] Tominaga, N.; Tsujikawa, T.; Minami, Y.; Wu, R.F.; Watanabe, F.; Sakakibara, R.; Uyeda, K. Effect of replacement of the amino and the carboxyl termini of rat testis fructose 6-phosphate, 2-kinase:fructose 2,6-bisphosphatase with those of the liver and heart isozymes (1997), Arch. Biochem. Biophys., 347, 275-281.
[Harada 1997] Harada, Y.; Tominaga, N.; Watanabe, M.; Shimokawa, R.; Ishiguro, M.; Sakakibara, R. Inhibition of fructose-6-phosphate,2-kinase by N-bromoacetylethanolamine phosphate in vitro and in vivo (1997), J. Biochem., 121, 724-730.
[Villadsen 2001] Villadsen, D.; Nielsen, T.H. N-terminal truncation affects the kinetics and structure of fructose-6-phosphate 2-kinase/fructose-2,6-bisphosphatase from Arabidopsis thaliana (2001), Biochem. J., 359, 591-597.
[Garcia de Frutos 1995] Garcia de Frutos, P.; Baanante, I.V. The muscle isoform of 6-phosphofructo 2-kinase/fructose 2,6-bisphosphatase of the teleost Sparus aurata: relationship with the liver isoform (1995), Arch. Biochem. Biophys., 321, 297-302.
[Bertrand 1999] Bertrand, L.; Alessi, D.R.; Deprez, J.; Deak, M.; Viaene, E.; Rider, M.H.; Hue, L. Heart 6-phosphofructo-2-kinase activation by insulin results from Ser-466 and Ser-483 phosphorylation and requires 3-phosphoinositide-dependent kinase-1, but not protein kinase B (1999), J. Biol. Chem., 274, 30927-30933.
[Markham 2002] Markham, J.E.; Kruger, N.J. Kinetic properties of bifunctional 6-phosphofructo-2-kinase/fructose-2,6-bisphosphatase from spinach leaves (2002), Eur. J. Biochem., 269, 1267-1277.
[Guixe 2000] Guixe, V. Chemical modification of SH groups of E. coli phosphofructokinase-2 induces subunit dissociation: monomers are inactive but preserve ligand binding properties (2000), Arch. Biochem. Biophys., 376, 313-319.
[Manes 2005] Manes, N.P.; El-Maghrabi, M.R. The kinase activity of human brain 6-phosphofructo-2-kinase/fructose-2,6-bisphosphatase is regulated via inhibition by phosphoenolpyruvate (2005), Arch. Biochem. Biophys., 438, 125-136.
[Baez 2003] Baez, M.; Rodriguez, P.H.; Babul, J.; Guixe, V. Structural and functional roles of Cys-238 and Cys-295 in Escherichia coli phosphofructokinase-2 (2003), Biochem. J., 376, 277-283.
[Payne 2005] Payne, V.A.; Arden, C.; Wu, C.; Lange, A.J.; Agius, L. Dual role of phosphofructokinase-2/fructose bisphosphatase-2 in regulating the compartmentation and expression of glucokinase in hepatocytes (2005), Diabetes, 54, 1949-1957.
[Chevalier 2005] Chevalier, N.; Bertrand, L.; Rider, M.H.; Opperdoes, F.R.; Rigden, D.J.; Michels, P.A. 6-Phosphofructo-2-kinase and fructose-2,6-bisphosphatase in Trypanosomatidae. Molecular characterization, database searches, modelling studies and evolutionary analysis (2005), FEBS J., 272, 3542-3560.
[Caniuguir 2005] Caniuguir, A.; Cabrera, R.; Baez, M.; Vasquez, C.C.; Babul, J.; Guixe, V. Role of Cys-295 on subunit interactions and allosteric regulation of phosphofructokinase-2 from Escherichia coli (2005), FEBS Lett., 579, 2313-2318.
[Parducci 2006] Parducci, R.E.; Cabrera, R.; Baez, M.; Guixe, V. Evidence for a catalytic Mg2+ ion and effect of phosphate on the activity of Escherichia coli phosphofructokinase-2: regulatory properties of a ribokinase (2006), Biochemistry, 45, 9291-9299.
[Mukhtar 2008] Mukhtar, M.H.; Payne, V.A.; Arden, C.; Harbottle, A.; Khan, S.; Lange, A.J.; Agius, L. Inhibition of glucokinase translocation by AMP-activated protein kinase is associated with phosphorylation of both GKRP and 6-phosphofructo-2-kinase/fructose-2,6-bisphosphatase (2008), Am. J. Physiol. Regul. Integr. Comp. Physiol., 294, R766-R774.
[Baez 2008] Baez, M.; Merino, F.; Astorga, G.; Babul, J. Uncoupling the MgATP-induced inhibition and aggregation of Escherichia coli phosphofructokinase-2 by C-terminal mutations (2008), FEBS Lett., 582, 1907-1912.
[Cabrera 2008] Cabrera, R.; Ambrosio, A.L.; Garratt, R.C.; Guixe, V.; Babul, J. Crystallographic Structure of Phosphofructokinase-2 from Escherichia coli in Complex with Two ATP Molecules. Implications for Substrate Inhibition (2008), J. Mol. Biol., 383, 588-602.
[Clem 2008] Clem, B.; Telang, S.; Clem, A.; Yalcin, A.; Meier, J.; Simmons, A.; Rasku, M.A.; Arumugam, S.; Dean, W.L.; Eaton, J.; Lane, A.; Trent, J.O.; Chesney, J. Small-molecule inhibition of 6-phosphofructo-2-kinase activity suppresses glycolytic flux and tumor growth (2008), Mol. Cancer Ther., 7, 110-120.
[Brooke 2014] Brooke, D.G.; van Dam, E.M.; Watts, C.K.; Khoury, A.; Dziadek, M.A.; Brooks, H.; Graham, L.J.; Flanagan, J.U.; Denny, W.A. Targeting the Warburg Effect in cancer; relationships for 2-arylpyridazinones as inhibitors of the key glycolytic enzyme 6-phosphofructo-2-kinase/2,6-bisphosphatase 3 (PFKFB3) (2014), Bioorg. Med. Chem., 22, 1029-1039.
[Cullen 2014] Cullen, K.S.; Al-Oanzi, Z.H.; OHarte, F.P.; Agius, L.; Arden, C. Glucagon induces translocation of glucokinase from the cytoplasm to the nucleus of hepatocytes by transfer between 6-phosphofructo 2-kinase/fructose 2,6-bisphosphatase-2 and the glucokinase regulatory protein (2014), Biochim. Biophys. Acta, 1843, 1123-1134.
[Emini Veseli 2020] Emini Veseli, B.; Perrotta, P.; Van Wielendaele, P.; Lambeir, A.M.; Abdali, A.; Bellosta, S.; Monaco, G.; Bultynck, G.; Martinet, W.; De Meyer, G.R.Y. Small molecule 3PO inhibits glycolysis but does not bind to 6-phosphofructo-2-kinase/fructose-2,6-bisphosphatase-3 (PFKFB3) (2020), FEBS Lett., 594, 3067-3075 .
[Yi 2019] Yi, M.; Ban, Y.; Tan, Y.; Xiong, W.; Li, G.; Xiang, B. 6-Phosphofructo-2-kinase/fructose-2,6-biphosphatase 3 and 4 A pair of valves for fine-tuning of glucose metabolism in human cancer (2019), Mol. Metab., 20, 1-13 .